Receptor: YIF1B
Organism: Homo sapiens
Protein name: Protein YIF1B

Ligands in cell-cell communication lists:
1. GPR37 (Prosaposin receptor GPR37): listed by Cellinker (via LIANA)